Pathway: T cell receptor signaling pathway
KEGG reference pathway map04660
Class: Organismal Systems > Immune system

Activation of T lymphocytes is a key event for an efficient response of the immune system. It requires the involvement of the T-cell receptor (TCR) as well as costimulatory molecules such as CD28. Engagement of these receptors through the interaction with a foreign antigen associated with major histocompatibility complex molecules and CD28 counter-receptors B7.1/B7.2, respectively, results in a series of signaling cascades. These cascades comprise an array of protein-tyrosine kinases, phosphatases, GTP-binding proteins and adaptor proteins that regulate generic and specialised functions, leading to T-cell proliferation, cytokine production and differentiation into effector cells.

## Interactions and regulation
- Key: -> activation, -| inhibition, => induced expression, =| repressed expression, --- binding, -+- dissociation, ..> indirect effect, -/- lost interaction, ... state change.
- PTPRC -> LCK; FYN (dephosphorylation)
- FYN -> LCK; ZAP70 (phosphorylation)
- LCK -> ZAP70 (phosphorylation)
- ZAP70 --- CD3Z; DLG1
- ZAP70 -> P38; LAT; LCP2 (phosphorylation)
- CD3Z --- FYN (phosphorylation)
- DLG1 --- P38
- P38 -> NFATC2/NFATC1/NFATC3 (indirect effect)
- NFATC2/NFATC1/NFATC3 => IL2; IL4; IL5; IL10; IFNG; CSF2; TNF; CDK4
- LAT --- GRAP2
- GRAP2 --- LCP2
- CD4/CD8A/CD8B --- LCK
- CD3E --- FYN (phosphorylation)
- CBLB -| LCK; FYN (ubiquitination)
- CBLB -| ZAP70 (ubiquitination)
- NCK1/NCK2 --- LCP2
- NCK1/NCK2 -> PAK1 group (PAK1, PAK2, PAK3, PAK4, PAK5, PAK6) (phosphorylation)
- GRB2 --- LAT
- GRB2 -> SOS
- SOS -> RASGRP1
- RASGRP1 -> HRAS/KRAS/NRAS
- HRAS/KRAS/NRAS ..> FOS/JUN
- HRAS/KRAS/NRAS -> RAF1
- RAF1 -> MAP2K1/MAP2K2 (phosphorylation)
- MAP2K1/MAP2K2 -> ERK (phosphorylation)
- ERK -> FOS/JUN (phosphorylation)
- FOS/JUN => IL2; IL4; IL5; IL10; IFNG; CSF2; TNF; CDK4
- ITK/TEC --- LCP2
- ITK/TEC -> VAV; PLCG1 (phosphorylation)
- VAV --- LCP2
- VAV -> CDC42/RHOA
- PLCG1 --- LCP2; LAT
- PLCG1 is linked to PRKCQ and RASGRP1 via Diacylglycerol
- PLCG1 -> D-myo-Inositol 1,4,5-trisphosphate
- PRKCQ -> MAP3K7
- PRKCQ -> CARD11 (phosphorylation)
- MAP3K7 -> IKBKB (phosphorylation)
- IKBKB phosphorylates NFKBIB/NFKBIA/NFKBIE
- NFKBIB/NFKBIA/NFKBIE -+- NFKB1/RELA
- NFKB1/RELA => IL2; IL4; IL5; IL10; IFNG; CSF2; TNF; CDK4
- Calcium cation -> PPP3C/PPP3R
- PPP3C/PPP3R -> NFATC2/NFATC1/NFATC3 (dephosphorylation)
- PTPN6/PTPN11 --- PDCD1; CTLA4
- PTPN6/PTPN11 -| ZAP70; CD3Z; PIK3CA_B_D/PIK3R1_2_3 (dephosphorylation)
- PDCD1 -> PPP2C group (PPP2C, PPP2R1, PPP2R2, PPP2R3, PPP2R5)
- PPP2C group -| AKT (dephosphorylation)
- AKT -| GSK3B (phosphorylation)
- AKT -> MAP3K8 (phosphorylation)
- MAP3K8 -> MAP3K14 (phosphorylation)
- MAP3K14 -> the complex of IKBKB + IKBKG + IKBKA (phosphorylation)
- GSK3B -| NFATC2/NFATC1/NFATC3 (phosphorylation)
- PIK3CA_B_D/PIK3R1_2_3 is linked to AKT via Phosphatidylinositol-3,4,5-trisphosphate
- PIK3CA_B_D/PIK3R1_2_3 is linked to PDPK1 (relation type not given)
- PDPK1 -> AKT (phosphorylation)
- BCL10 --- MAP3K7
- the complex of MALT1 + BCL10 + CARD11 -> IKBKG (ubiquitination)
- MAP2K7 -> MAP3K7; JNK (phosphorylation)
- JNK -> FOS/JUN (phosphorylation)
- ICOS -> TNFSF5; PIK3CA_B_D/PIK3R1_2_3
- CD28 -> GRB2; PIK3CA_B_D/PIK3R1_2_3

## Orthologs on the map
- phosphatidylinositol-4,5-bisphosphate 3-kinase catalytic subunit alpha/beta/delta (PIK3CA_B_D, K00922) [EC 2.7.1.153]: human PIK3CA, PIK3CB, PIK3CD, PIK3CG
- phosphatidylinositol phospholipase C, gamma-1 (PLCG1, K01116) [EC 3.1.4.11]: human PLCG1
- cyclin-dependent kinase 4 (CDK4, K02089) [EC 2.7.11.22]: human CDK4
- nuclear factor NF-kappa-B p105 subunit (NFKB1, K02580): human NFKB1
- NF-kappa-B inhibitor beta (NFKBIB, K02581): human NFKBIB
- phosphoinositide-3-kinase regulatory subunit alpha/beta/delta (PIK3R1_2_3, K02649): human P3R3URF-PIK3R3, PIK3R5, PIK3R1, PIK3R2, PIK3R3
- GTPase HRas (HRAS, K02833): human HRAS
- glycogen synthase kinase 3 beta (GSK3B, K03083) [EC 2.7.11.26]: human GSK3B
- son of sevenless (SOS, K03099): human SOS1, SOS2; budding yeast CDC25
- tumor necrosis factor superfamily, member 2 (TNF, TNFA, K03156): human TNF
- tumor necrosis factor ligand superfamily member 5 (TNFSF5, CD40L, K03161): human CD40LG
- serine/threonine-protein phosphatase 2A regulatory subunit A (PPP2R1, K03456): human PPP2R1A, PPP2R1B; budding yeast TPD3
- serine/threonine-protein phosphatase 2B catalytic subunit (PPP3C, CNA, K04348) [EC 3.1.3.16]: human PPP3CA, PPP3CB, PPP3CC; budding yeast CNA1, CMP2
- RAS guanyl-releasing protein 1 (RASGRP1, K04350): human RASGRP1
- serine/threonine-protein phosphatase 2A regulatory subunit B (PPP2R2, K04354): human PPP2R2A, PPP2R2B, PPP2R2C, PPP2R2D; budding yeast CDC55
- growth factor receptor-bound protein 2 (GRB2, K04364): human GRB2
- RAF proto-oncogene serine/threonine-protein kinase (RAF1, K04366) [EC 2.7.11.1]: human RAF1
- mitogen-activated protein kinase kinase 1 (MAP2K1, MEK1, K04368) [EC 2.7.12.2]: human MAP2K1
- mitogen-activated protein kinase kinase 2 (MAP2K2, MEK2, K04369) [EC 2.7.12.2]: human MAP2K2
- mitogen-activated protein kinase 1/3 (ERK, MAPK1_3, K04371) [EC 2.7.11.24]: human MAPK1, MAPK3; budding yeast FUS3, KSS1
- proto-oncogene protein c-fos (FOS, K04379): human FOS
- serine/threonine-protein phosphatase 2A catalytic subunit (PPP2C, K04382) [EC 3.1.3.16]: human PPP2CA, PPP2CB; budding yeast PPH21, PPH22
- cell division control protein 42 (CDC42, K04393): human CDC42; budding yeast CDC42
- p21-activated kinase 1 (PAK1, K04409) [EC 2.7.11.1]: human PAK1; budding yeast STE20
- p21-activated kinase 2 (PAK2, K04410) [EC 2.7.11.1]: human PAK2
- mitogen-activated protein kinase kinase kinase 8 (MAP3K8, COT, K04415) [EC 2.7.11.25]: human MAP3K8
- mitogen-activated protein kinase kinase kinase 7 (MAP3K7, TAK1, K04427) [EC 2.7.11.25]: human MAP3K7
- mitogen-activated protein kinase kinase 7 (MAP2K7, MKK7, K04431) [EC 2.7.12.2]: human MAP2K7
- mitogen-activated protein kinase 8/9/10 (c-Jun N-terminal kinase) (JNK, K04440) [EC 2.7.11.24]: human MAPK8, MAPK9, MAPK10
- p38 MAP kinase (P38, K04441) [EC 2.7.11.24]: human MAPK14, MAPK11, MAPK13, MAPK12; budding yeast HOG1
- nuclear factor of activated T-cells, cytoplasmic 1 (NFATC1, NFAT2, K04446): human NFAT5, NFATC1, NFATC2, NFATC3, NFATC4
- transcription factor AP-1 (JUN, K04448): human JUN
- RAC serine/threonine-protein kinase (AKT, K04456) [EC 2.7.11.1]: human AKT3, AKT1, AKT2
- mitogen-activated protein kinase kinase kinase 14 (MAP3K14, NIK, K04466) [EC 2.7.11.25]: human MAP3K14
- inhibitor of nuclear factor kappa-B kinase subunit alpha (IKBKA, IKKA, K04467) [EC 2.7.11.10]: human CHUK
- Ras homolog gene family, member A (RHOA, K04513): human RHOA; budding yeast RHO1
- interferon gamma (IFNG, K04687): human IFNG
- NF-kappa-B inhibitor alpha (NFKBIA, K04734): human NFKBIA
- transcription factor p65 (RELA, K04735): human RELA
- granulocyte-macrophage colony-stimulating factor (CSF2, GMCSF, K05427): human CSF2
- interleukin 5 (IL5, K05428): human IL5
- interleukin 2 (IL2, K05429): human IL2
- interleukin 4 (IL4, K05430): human IL4
- interleukin 10 (IL10, CSIF, K05443): human IL10
- tyrosine-protein phosphatase non-receptor type 6 (PTPN6, SHP1, K05697) [EC 3.1.3.48]: human PTPN6
- tyrosine-protein kinase Fyn (FYN, K05703) [EC 2.7.10.2]: human FYN
- guanine nucleotide exchange factor VAV (VAV, K05730): human VAV3, VAV1, VAV2
- p21-activated kinase 3 (PAK3, MRX30, K05733) [EC 2.7.11.1]: human PAK3
- p21-activated kinase 4 (PAK4, K05734) [EC 2.7.11.1]: human PAK4
- p21-activated kinase 6 (PAK6, K05735) [EC 2.7.11.1]: human BUB1B-PAK6, PAK6
- p21-activated kinase 5 (PAK5, PAK7, K05736) [EC 2.7.11.1]: human PAK5
- lymphocyte cell-specific protein tyrosine kinase (LCK, K05856) [EC 2.7.10.2]: human LCK
- NF-kappa-B inhibitor epsilon (NFKBIE, K05872): human NFKBIE
- serine/threonine-protein phosphatase 2B regulatory subunit (PPP3R, CNB, K06268): human CHP1, PPP3R1, PPP3R2, CHP2; budding yeast CNB1
- 3-phosphoinositide dependent protein kinase-1 (PDPK1, K06276) [EC 2.7.11.1]: human PDPK1; budding yeast PKH3, PKH1, PKH2
- T-cell surface glycoprotein CD3 delta chain (CD3D, K06450): human CD3D
- T-cell surface glycoprotein CD3 epsilon chain (CD3E, K06451): human CD3E
- T-cell surface glycoprotein CD3 gamma chain (CD3G, K06452): human CD3G
- CD3Z antigen, zeta polypeptide (CD3Z, CD247, K06453): human CD247
- T-cell surface glycoprotein CD4 (CD4, K06454): human CD4
- T-cell surface glycoprotein CD8 alpha chain (CD8A, K06458): human CD8A
- T-cell surface glycoprotein CD8 beta chain (CD8B, K06459): human CD8B, CD8B2
- CD28 antigen (CD28, K06470): human CD28
- receptor-type tyrosine-protein phosphatase C (PTPRC, CD45, K06478) [EC 3.1.3.48]: human PTPRC
- cytotoxic T-lymphocyte-associated protein 4 (CTLA4, CD152, K06538): human CTLA4
- inducible T-cell co-stimulator (ICOS, AILIM, K06713): human ICOS
- programmed cell death protein 1 (PDCD1, PD1, K06744): human PDCD1
- inhibitor of nuclear factor kappa-B kinase subunit beta (IKBKB, IKKB, K07209) [EC 2.7.11.10]: human IKBKB
- inhibitor of nuclear factor kappa-B kinase subunit gamma (IKBKG, IKKG, K07210): human IKBKG
- tyrosine-protein phosphatase non-receptor type 11 (PTPN11, SHP2, K07293) [EC 3.1.3.48]: human PTPN11
- tyrosine-protein kinase ZAP-70 (ZAP70, K07360) [EC 2.7.10.2]: human ZAP70
- lymphocyte cytosolic protein 2 (LCP2, K07361): human LCP2
- linker for activation of T cells family member 1 (LAT, K07362): human LAT
- IL2-inducible T-cell kinase (ITK, K07363) [EC 2.7.10.2]: human ITK
- tyrosine-protein kinase Tec (TEC, K07364) [EC 2.7.10.2]: human TEC
- NCK adaptor protein 1 (NCK1, K07365): human NCK1, NCK2
- GRB2-related adaptor protein 2 (GRAP2, GADS, K07366): human GRAP2
- caspase recruitment domain-containing protein 11 (CARD11, K07367): human CARD11
- B-cell CLL/lymphoma 10 (BCL10, K07368): human BCL10
- mucosa-associated lymphoid tissue lymphoma translocation protein 1 (MALT1, K07369) [EC 3.4.22.-]: human MALT1
- GTPase KRas (KRAS, KRAS2, K07827): human KRAS; budding yeast RAS2, RAS1
- GTPase NRas (NRAS, K07828): human NRAS
- T cell receptor alpha chain V region (TRAV, K10784)
- T-cell receptor beta chain V region (TRBV, K10785)
- serine/threonine-protein phosphatase 2A regulatory subunit B'' (PPP2R3, K11583): human PPP2R3B, PPP2R3C, PPP2R3A
- serine/threonine-protein phosphatase 2A regulatory subunit B' (PPP2R5, K11584): human PPP2R5A, PPP2R5B, PPP2R5C, PPP2R5D, PPP2R5E; budding yeast RTS1
- disks large protein 1 (DLG1, K12076): human DLG1
- nuclear factor of activated T-cells, cytoplasmic 2 (NFATC2, NFAT1, K17332): human NFATC2
- nuclear factor of activated T-cells, cytoplasmic 3 (NFATC3, NFAT4, K17333): human NFATC3
- novel protein kinase C theta type (PRKCQ, K18052) [EC 2.7.11.13]: human PRKCQ
- NCK adaptor protein 2 (NCK2, GRB4, K19862): human NCK2
- E3 ubiquitin-protein ligase CBL-B (CBLB, K22517) [EC 2.3.2.27]: human CBLB

## Compounds
- Calcium cation (C00076)
- Diacylglycerol (C00165)
- D-myo-Inositol 1,4,5-trisphosphate (C01245)
- Phosphatidylinositol-3,4,5-trisphosphate (C05981)

## Network elements (human)
- CD80/CD86-CD28-PI3K signaling pathway (N00683)
- TCR-PLCG-ITPR signaling pathway (N01106)
- PDL/PD1-SHP-PI3K signaling pathway (N01165)
- CD80/CD86-CTLA4-PP2A signaling pathway (N01579)
- ICOSLG/ICOS-PI3K signaling pathway (N01696)

## Related pathways
- MAPK signaling pathway (map04010)
- Calcium signaling pathway (map04020)
- NF-kappa B signaling pathway (map04064)
- Ubiquitin mediated proteolysis (map04120)
- PI3K-Akt signaling pathway (map04151)
- Cell adhesion molecule (CAM) interaction (map04514)
- Regulation of actin cytoskeleton (map04810)

## Cross-references
- GO: 0050852

## References
- Chen L. Co-inhibitory molecules of the B7-CD28 family in the control of T-cell immunity. Nat Rev Immunol 4:336-47 (2004) doi:10.1038/nri1349
- Macian F. NFAT proteins: key regulators of T-cell development and function. Nat Rev Immunol 5:472-84 (2005) doi:10.1038/nri1632
- Berg LJ et al. Tec family kinases in T lymphocyte development and function. Annu Rev Immunol 23:549-600 (2005) doi:10.1146/annurev.immunol.22.012703.104743
- Huang Y and Wange RL. T cell receptor signaling: beyond complex complexes. J Biol Chem 279:28827-30 (2004) doi:10.1074/jbc.R400012200
- Schmitz ML et al. NF-kappaB activation pathways induced by T cell costimulation. FASEB J 17:2187-93 (2003) doi:10.1096/fj.02-1100rev
- Alegre ML et al. T-cell regulation by CD28 and CTLA-4. Nat Rev Immunol 1:220-8 (2001) doi:10.1038/35105024
- Horejsi V et al. Transmembrane adaptor proteins: organizers of immunoreceptor signalling. Nat Rev Immunol 4:603-16 (2004) doi:10.1038/nri1414
- Baniyash M. TCR zeta-chain downregulation: curtailing an excessive inflammatory immune response. Nat Rev Immunol 4:675-87 (2004) doi:10.1038/nri1434
- Sechi AS and Wehland J. Interplay between TCR signalling and actin cytoskeleton dynamics. Trends Immunol 25:257-65 (2004) doi:10.1016/j.it.2004.03.003
- Okkenhaug K and Vanhaesebroeck B. PI3K in lymphocyte development, differentiation and activation. Nat Rev Immunol 3:317-30 (2003) doi:10.1038/nri1056
- Palacios EH and Weiss A. Function of the Src-family kinases, Lck and Fyn, in T-cell development and activation. Oncogene 23:7990-8000 (2004) doi:10.1038/sj.onc.1208074
- Kane LP et al. It's all Rel-ative: NF-kappaB and CD28 costimulation of T-cell activation. Trends Immunol 23:413-20 (2002) doi:10.1016/S1471-4906(02)02264-0
- Acuto O and Michel F. CD28-mediated co-stimulation: a quantitative support for TCR signalling. Nat Rev Immunol 3:939-51 (2003) doi:10.1038/nri1248
- Finkelstein LD and Schwartzberg PL. Tec kinases: shaping T-cell activation through actin. Trends Cell Biol 14:443-51 (2004) doi:10.1016/j.tcb.2003.07.001
- Duan L et al. The Cbl family and other ubiquitin ligases: destructive forces in control of antigen receptor signaling. Immunity 21:7-17 (2004) doi:10.1016/j.immuni.2004.06.012
- Schrum AG et al. Surface T-cell antigen receptor expression and availability for long-term antigenic signaling. Immunol Rev 196:7-24 (2003) doi:10.1046/j.1600-065X.2003.00083.x
- Smith-Garvin JE et al. T cell activation. Annu Rev Immunol 27:591-619 (2009) doi:10.1146/annurev.immunol.021908.132706
- Diehn M et al. Genomic expression programs and the integration of the CD28 costimulatory signal in T cell activation. Proc Natl Acad Sci U S A 99:11796-801 (2002) doi:10.1073/pnas.092284399
- Blonska M and Lin X. CARMA1-mediated NF-kappaB and JNK activation in lymphocytes. Immunol Rev 228:199-211 (2009) doi:10.1111/j.1600-065X.2008.00749.x
- Rebeaud F et al. Dlgh1 and Carma1 MAGUK proteins contribute to signal specificity downstream of TCR activation. Trends Immunol 28:196-200 (2007) doi:10.1016/j.it.2007.03.004
- Ashwell JD. The many paths to p38 mitogen-activated protein kinase activation in the immune system. Nat Rev Immunol 6:532-40 (2006) doi:10.1038/nri1865
- Round JL et al. Scaffold protein Dlgh1 coordinates alternative p38 kinase activation, directing T cell receptor signals toward NFAT but not NF-kappaB transcription factors. Nat Immunol 8:154-61 (2007) doi:10.1038/ni1422
- PubMed ids linked to this entry: 11905831, 12133805, 12195013, 12669022, 14617194, 14647476, 14656980, 15084594, 15099566, 15122199, 15286727, 15308211, 15343367, 15345216, 15489916, 15771581, 15928679, 16799472, 17187070, 17395537, 19132916, 19290929
